Pathway figure: Activation of the kallikrein-kinin system Top: The scheme depicts platelet-derived polyphosphates (PolyP) acting (intravascularly) as endogenous activators of the KKS (contact phase of coagulation)
Paper: The kallikrein-kinin system in experimental Chagas disease: a paradigm to investigate the impact of inflammatory edema on GPCR-mediated pathways of host cell invasion by Trypanosoma cruzi. Julio Scharfstein, et al. Front Immunol. 2012;3:396. PMC3555122, F1

Caption: (A) Activation of the kallikrein-kinin system Top: The scheme depicts platelet-derived polyphosphates (PolyP) acting (intravascularly) as endogenous activators of the KKS (contact phase of coagulation). The proteolytic cascade is initiated as the negatively charged PolyP (long chains) bind to (i) FXII and (ii) HK, via the histidine-rich (D5) domain. PolyP-induced conformational changes in FXII lead to its autocatalytic cleavage. FXIIa then cleaves the plasma kallikrein (PK) zymogen, generating PKa. After several cycles of reciprocal activation between PKa/FXIIa, FXIIa activates FXI, the downstream effector of the intrinsic coagulation pathway, whereas PKa cleaves HK, releasing the internal nonapeptide bradykinin (BK, green rectangle). In inflammatory conditions, the plasma-borne HK/LK diffuse through post-capillary venules. As the extravascular levels of kininogens rise, these kinin-precursor molecules undergo cleavage by tissue kallikrein (TK), which liberates the decapeptide lysyl-BK. Acting by the paracrine mode, the intact form of kinins (BK or Lysyl-BK) binds at high-affinity to BK2R, a subtype of BKR that is constitutively expressed in a broad range of cell types. Bottom: The scheme depicts the activation requirements of BK1R, a GPCR subtype whose expression is strongly upregulated in inflamed/damaged tissues. Generation of high-affinity ligands for the inducible BK1R depends on metabolic processing of the intact kinins (BK or lysyl-BK) by the metallopeptidase kininase I (carboxypeptidase N or membrane-bound carboxypeptidase M). (B) BK1R is an inducible gateway for T. cruzi entry in cardiovascular cells. T. cruzi relies on the enzymatic versatility of the major lysosomal cysteine protease (cruzipain) to release LBK from HK molecules docked to the host cell surfaces via binding to heparan sulfate proteoglycans. Once released, the short-lived lysyl-BK is rapidly processed by membrane-bound carboxypeptidase M, generating [des-Arg]-lysyl-BK, which then enhances parasite infectivity through the signaling of the inducible BK1R.
